Automatic matches of the figure's words to Homo sapiens gene names (unchecked): IRS1, RHEB, EGFR, IGF1R, EGF

Caption: Overview of the PI3K/AKT/mTOR signaling pathway.This figure overviews the PI3K/AKT/mTOR signaling pathway, activated by estrogen and receptor tyrosine kinases. Key activating nodes (AKT, Rheb, mTORC1, and mTORC2) and negative regulators (PTEN, TSC complex) are highlighted. The figure also illustrates the crosstalk with the RAS and LKB1/AMPK pathways
Paper: The PIK3CA gene and its pivotal role in tumor tropism of triple-negative breast cancer. Sumit Mallick, et al. Transl Oncol. 2024 Dec;50(NA). PMC11491976, F3
Pathway figure: PI3K/AKT/mTOR signaling pathway
